Organism: Alcanivorax borkumensis (strain ATCC 700651 / DSM 11573 / NCIMB 13689 / SK2)

Sub-pathway: GMP from XMP (L-Gln route)
Step 1 of 1: GMP synthase [glutamine-hydrolyzing], gene guaA (ABO_1850), UniProt Q0VNF0, EC 6.3.5.2
  XMP + L-glutamine + ATP + H2O = GMP + L-glutamate + AMP + diphosphate + 2 H(+) [RHEA:11680]
  Function: Catalyzes the synthesis of GMP from XMP.
  Evidence for the pathway: by sequence model

Pathway: GMP biosynthesis (purine metabolism) in Alcanivorax borkumensis (strain ATCC 700651 / DSM 11573 / NCIMB 13689 / SK2).
